One subsystem of Koduru2022 - Lactobacillus salivarius ATCC 11741 (BioModels MODEL2210190008), a genome-scale metabolic model of Ligilactobacillus salivarius DSM 20555 = ATCC 11741: 10 reactions and 13 genes.

reaction | equation | compartment | EC | gene rule | PMID
acetate kinase | Acetate + ATP <-> Acetyl phosphate + ADP | cytoplasm | 2.7.2.1 | COBRAProtein20 or COBRAProtein21 | -
phosphoketolase | Phosphate + D-Xylulose 5-phosphate <-> Acetyl phosphate + Glyceraldehyde 3-phosphate + H2O | cytoplasm | 4.1.2.9 | COBRAProtein384 and COBRAProtein383 | -
glucose 6-phosphate dehydrogenase | D-Glucose 6-phosphate + NADP+ -> 6-phospho-D-glucono-1,5-lactone + H+ + NADPH | cytoplasm | 1.1.1.49 | COBRAProtein197 | -
6-phosphogluconolactonase | 6-phospho-D-glucono-1,5-lactone + H2O -> 6-Phospho-D-gluconate + H+ | cytoplasm | 3.1.1.31 | COBRAProtein363 | -
phosphogluconate dehydrogenase | 6-Phospho-D-gluconate + NADP+ -> CO2 + NADPH + D-Ribulose 5-phosphate | cytoplasm | 1.1.1.44 | COBRAProtein357 | -
ribulose 5-phosphate 3-epimerase | D-Ribulose 5-phosphate <-> D-Xylulose 5-phosphate | cytoplasm | 5.1.3.1 | COBRAProtein433 | -
succinate dehydrogenase (menaquinone 7) | Menaquinone 7 + Succinate <-> Fumarate + Menaquinol 7 | cytoplasm | 1.3.5.1 | COBRAProtein448 or COBRAProtein447 or COBRAProtein449 | -
fumarase | Fumarate + H2O <-> L-Malate | cytoplasm | 4.2.1.2 | COBRAProtein78 | -
malolactic enzyme | H+ + L-Malate -> CO2 + L-Lactate | cytoplasm | 4.1.1.101 | COBRAProtein300 | -
beta D Glucose 6 phosphate NADP 1 oxoreductase | beta-D-glucose 6-phosphate + NADP+ -> 6-phospho-D-glucono-1,5-lactone + H+ + NADPH | cytoplasm | 1.1.1.49 | COBRAProtein197 | -

Genes: COBRAProtein20, COBRAProtein21, COBRAProtein78, COBRAProtein197, COBRAProtein300, COBRAProtein357, COBRAProtein363, COBRAProtein384, COBRAProtein383, COBRAProtein433, COBRAProtein448, COBRAProtein447, COBRAProtein449

Subsystem: Heterolactic fermentation